Relations of Homo sapiens CRYBB2P1 in Comparative Toxicogenomics Database, through Pathway Commons

CRYBB2P1 is affected by Lactic Acid [PMID 30851411]; acrylamide [PMID 32763439]; crocidolite asbestos [PMID 25351596]; dexamethasone [PMID 25047013]; methyl methanesulfonate [PMID 23649840]; silicon dioxide [PMID 25351596]; valproic acid [PMID 23179753, 28001369].